BXL628
Homo sapiens, Comparative Toxicogenomics Database, MeSH C487049

BXL628 results in decreased expression of protein:
- CXCL8 (PMID 19517319)

Interactions in context:
- BXL628 inhibits the reaction [FGF7 protein results in increased phosphorylation of FGFR2 protein] (PMID 16289173)
- BXL628 binds to and affects the activity of VDR protein (PMID 15572423)
